(2E,11Z,14Z,17Z)-eicosatetraenoyl-CoA (cpd34967) in ModelSEED biochemistry

formula C41H62N7O17P3S, charge -4, mass 1049.959; SMILES CC/C=C\C/C=C\C/C=C\CCCCCCC/C=C/C(=O)SCCNC(=O)CCNC(=O)[C@H](O)C(C)(C)COP(=O)([O-])OP(=O)([O-])OC[C@H]1O[C@@H](n2cnc3c(N)ncnc32)[C@H](O)[C@@H]1OP(=O)([O-])[O-]; InChIKey YJKOIKYLHSMLHC-ATRRWJJYSA-J

Synonyms: (2E,11Z,14Z,17Z)-eicosatetraenoyl-CoA(4-); (2E,11Z,14Z,17Z)-eicosatetraenoyl-coenzyme A(4-); (2E,11Z,14Z,17Z)-icosa-2,11,14,17-tetraenoyl-CoA; (2E,11Z,14Z,17Z)-icosatetraenoyl-CoA; (2E,11Z,14Z,17Z)-icosatetraenoyl-coenzyme A(4-); 2trans,11cis,14cis,17cis-icosatetraenoyl-CoA(4-); 3'-phosphonatoadenosine 5'-{3-[(3R)-3-hydroxy-4-({3-[(2-{[(2E,11Z,14Z,17Z)-icosa-2,11,14,17-tetraenoyl]sulfanyl}ethyl)amino]-3-oxopropyl}amino)-2,2-dimethyl-4-oxobutyl] diphosphate}

MetaCyc CPD-14420; ChEBI 76456

Formed in:
- 3-hydroxy-eicosatrienoyl-CoA <=> H2O + (2E,11Z,14Z,17Z)-eicosatetraenoyl-CoA (rxn40580, EC 4.2.1.134)
Consumed in:
- NADH + H+ + (2E,11Z,14Z,17Z)-eicosatetraenoyl-CoA => NAD + (11Z,14Z,17Z)-icosa-11,14,17-trienoyl-CoA (rxn42433)
- NADPH + H+ + (2E,11Z,14Z,17Z)-eicosatetraenoyl-CoA => NADP + (11Z,14Z,17Z)-Icosatrienoyl-CoA (rxn50987)